Pathway: gluconeogenesis
Organism: Rippkaea orientalis (strain PCC 8801 / RF-1) (Cyanothece sp. (strain PCC 8801))

Class: Carbohydrate biosynthesis

Member: Glucose-6-phosphate isomerase, gene pgi (PCC8801_0439), UniProt B7JUF5, EC 5.3.1.9
  alpha-D-glucose 6-phosphate = beta-D-fructose 6-phosphate [RHEA:11816]
  Location: Cytoplasm
  Evidence for the pathway: by sequence model
